Kinetic measurements of one enzymatic reaction
Escherichia coli: ketol-acid reductoisomerase (EC 1.1.1.86), ilvC (P05793). Source: Mechanism of ketol acid reductoisomerase -- steady-state analysis and metal ion requirement (PMID 2653423).
  reverse direction; cofactor Mg2+; rate law Sequential; recombinant; 25 °C; Ki((S)-2-Acetolactate) 0.0001 ± 2.2e-06 M, kcat 21 ± 0.2 s^-1, Km(NADPH) 8.4e-06 ± 2e-07 M, concentration(Mg2+) 0.004 M, Ki(NADPH) 9.7e-06 ± 3e-07 M, Km((S)-2-Acetolactate) 3.6e-05 ± 1.2e-06 M
  forward direction; cofactor Mg2+; rate law Sequential; recombinant; 25 °C; kcat 0.51 ± 0.004 s^-1, Km((R)-2,3-Dihydroxy-3-methylbutanoate) 6.5e-06 ± 2e-07 M, Ki(NADP+) 9.4e-05 ± 5.9e-06 M, concentration(Mg2+) 0.004 M, Ki((R)-2,3-Dihydroxy-3-methylbutanoate) 9.4e-06 ± 6e-07 M, Km(NADP+) 6.5e-05 ± 1.9e-06 M
  reverse direction; cofactor Mg2+; rate law Noncompetitive product inhibition; recombinant; 25 °C; concentration(Mg2+) 0.004 M, Ki(NADP+) 0.001 M, Ki(NADP+) 0.00142 M, concentration(NADPH) 2e-05 M
  reverse direction; inhibited by 2,3-Dihydroxy-3-methylbutanoate; cofactor Mg2+; rate law Noncompetitive product inhibition; recombinant; 25 °C; Ki(2,3-Dihydroxy-3-methylbutanoate) 0.0072 M, concentration(NADPH) 2e-05 M, concentration(Mg2+) 0.004 M, Ki(2,3-Dihydroxy-3-methylbutanoate) 0.00062 M
  reverse direction; cofactor Mg2+; rate law Competitive product inhibition; recombinant; 25 °C; Ki(NADP+) 0.00025 M, concentration((S)-2-Acetolactate) 0.00016 M, concentration(Mg2+) 0.004 M
  reverse direction; inhibited by 2,3-Dihydroxy-3-methylbutanoate; cofactor Mg2+; rate law Noncompetitive product inhibition; recombinant; 25 °C; concentration(Mg2+) 0.004 M, concentration((S)-2-Acetolactate) 8e-05 M, Ki(2,3-Dihydroxy-3-methylbutanoate) 0.0014 M, Ki(2,3-Dihydroxy-3-methylbutanoate) 0.00025 M
  reverse direction; inhibited by 2,3-Dihydroxy-3-methylbutanoate; cofactor Mg2+; rate law Uncompetitive product inhibition; recombinant; 25 °C; concentration(Mg2+) 0.004 M, concentration((S)-2-Acetolactate) 0.0014 M, Ki(2,3-Dihydroxy-3-methylbutanoate) 0.0022 M
  reverse direction; inhibited by (R)-2-Hydroxy-2-methyl-3-oxobutanoate; cofactor Mg2+; rate law Competitive inhibition; recombinant; 25 °C; Ki((R)-2-Hydroxy-2-methyl-3-oxobutanoate) 8.1e-05 M, concentration(Mg2+) 0.004 M
  forward direction; inhibited by (2S)-2,3-Dihydroxy-3-methylbutanoate; cofactor Mg2+; rate law Competitive inhibition; recombinant; 25 °C; Ki((2S)-2,3-Dihydroxy-3-methylbutanoate) 9e-06 M, concentration(Mg2+) 0.004 M
  reverse direction; inhibited by Mn2+; cofactor Mg2+; rate law Competitive inhibition; recombinant; 25 °C; Ki(Mn2+) 7.7e-06 ± 1e-06 M, concentration(NADPH) 0.00012 M, concentration((S)-2-Acetolactate) 0.0004 M, Km(Mg2+) 0.00042 M
  reverse direction; inhibited by 2-Hydroxy-2-methylpropionate; cofactor Mg2+; rate law Competitive inhibition; recombinant; 25 °C; Ki(2-Hydroxy-2-methylpropionate) 2.6e-05 ± 4e-06 M, concentration(NADPH) 0.00012 M, concentration(Mg2+) 0.004 M
  reverse direction; inhibited by 3-Aminopyridine NADP; cofactor Mg2+; rate law Competitive inhibition; recombinant; 25 °C; concentration(Mg2+) 0.004 M, concentration((S)-2-Acetolactate) 0.0004 M, Ki(3-Aminopyridine NADP) 4.8e-05 ± 1.5e-05 M
  reverse direction; cofactor Mg2+; rate law Noncompetitive inhibition; recombinant; 25 °C; concentration(NADPH) 0.00012 M, concentration((S)-2-Acetolactate) 0.0004 M, Ki(NADP+) 4.3e-05 ± 4e-06 M, Ki(NADP+) 3.1e-05 ± 1e-05 M
  reverse direction; inhibited by 3-Aminopyridine NADP; cofactor Mg2+; rate law Noncompetitive inhibition; recombinant; 25 °C; Ki(3-Aminopyridine NADP) 0.00039 ± 5e-05 M, concentration(NADPH) 0.00012 M, Ki(3-Aminopyridine NADP) 0.0002 ± 1e-05 M, concentration((S)-2-Acetolactate) 0.0004 M
  reverse direction; inhibited by Mn2+; cofactor Mg2+; rate law Noncompetitive inhibition; recombinant; 25 °C; concentration(Mg2+) 0.004 M, concentration((S)-2-Acetolactate) 0.0004 M, Ki(Mn2+) 1.3e-05 ± 1e-06 M, Ki(Mn2+) 2e-05 ± 5e-06 M
  reverse direction; inhibited by 2-Hydroxy-2-methylpropionate; cofactor Mg2+; rate law Uncompetitive inhibition; recombinant; 25 °C; concentration((S)-2-Acetolactate) 0.0004 M, Ki(2-Hydroxy-2-methylpropionate) 3.2e-05 ± 3e-06 M, concentration(Mg2+) 0.004 M
Ignisphaera aggregans: ketol-acid reductoisomerase [NAD(P)+] (EC 1.1.1.383), ilvC (E0SRA9). Source: Artificial domain duplication replicates evolutionary history of ketol-acid reductoisomerases (PMID 26644020).
  reverse direction; recombinant; pH 7, 25 °C; kcat 3.3 s^-1, kcat/Km((S)-2-Acetolactate) 1100 M^-1 s^-1, Km((S)-2-Acetolactate) 0.0031 M, concentration((S)-2-Acetolactate) 0 to 0.0025 M, concentration(NADPH) 0 to 0.0002 M
  reverse direction

Reaction: NADP+ + (R)-2,3-Dihydroxy-3-methylbutanoate <-> H+ + NADPH + (S)-2-Acetolactate (SABIO-RK)
Pathways: Metabolic pathways; Pantothenate and CoA biosynthesis
KEGG Reaction: R04439
MetaNetX Reaction: MNXR173045